Reaction: Ceramide (homo sapiens) + D-glucose = Glucocerebroside (homo sapiens) + H2O
Not balanced or not checked.
Compounds:
- Ceramide (homo sapiens) (MNXM1103817; biggM:crm_hs), C19H36NO3*, charge 0, SMILES [*]C(=O)N[C@@H](CO)[C@H](O)/C=C/CCCCCCCCCCCCC
- D-glucose (MNXM1364061; chebi:4167), C6H12O6, charge 0, SMILES OC[C@H]1OC(O)[C@H](O)[C@@H](O)[C@@H]1O
- Glucocerebroside (homo sapiens) (MNXM5169; biggM:gluside_hs), C25H46NO8*, charge 0, SMILES [*]C(=O)N[C@@H](COC1O[C@H](CO)[C@@H](O)[C@H](O)[C@H]1O)[C@H](O)C=CCCCCCCCCCCCCC
- H2O (WATER; mnx:WATER), H2O, charge 0, SMILES [H]O[H]

The same reaction in each source database:
- BiGG: D-Glucose + Ceramide (homo sapiens) = H2O H2O + Glucocerebroside (homo sapiens)
- BiGG: Ceramide (homo sapiens) + D-Glucose = Glucocerebroside (homo sapiens) + H2O H2O

Names: Glucosylceramidase; Beta-Glucosidase, Plasma Membrane (Gba2)

Source identifiers: BiGG GBA, BiGG GBA2e, BiGG GBAl
MetaNetX MNXR100050
